AGEs-Induced and Endoplasmic Reticulum Stress/Inflammation-Mediated Regulation of GLUT4 Expression and Atherogenesis in Diabetes Mellitus
AGEs-Induced and Endoplasmic Reticulum Stress/Inflammation-Mediated Regulation of GLUT4 Expression and Atherogenesis in Diabetes Mellitus. Marisa Passarelli, et al. Cells. 2022 Jan;11(1):104. PMC8750246, F1

Advanced glycation end products (AGE)-induced regulation of glycemic homeostasis and glycemic homeostasis: participation of inflammatory and endoplasmic reticulum stress. In adipose and muscle tissues, AGE/CML binding to AGER and TLR activate the ER-stress response, including increased expression and/or activation of BIP, ENPL, XBP1, DDIT3, IRE1 and TRAF2. XBP1 and BIP activate ATF6, which is a repressor of the transcription factor PRGC1A and MEF2A (enhancers of Slc2a4 gene), thus decreasing Slc2a4 expression. On the other, IRE1/TRAF2 activation overlap the inflammatory pathway phosphorylating IKKA/B, and promoting NFKB dissociation and migration into the nucleus, where it plays a potent repressor effect upon Slc2a4 gene expression. Besides, intracellular MGO can contribute to the increase in the activity of proinflammatory cytokines, reinforcing this pathway. These effects on the Slc2a4 gene expression decreases GLUT4 synthesis and plasma membrane content, eventually decreasing insulin-induced glucose uptake, and establishing IR. In turn, IR leads to hyperglycemia, which can cause T2D or worsen preexisting DM. Symbols are: AGE, advanced glycated end product; AGER, advanced glycation end product-specific receptor, alias RAGE; ATF6, cyclic AMP-dependent transcription factor ATF; BIP, endoplasmic reticulum chaperone BIP, alias GRP78; CEBPA, CCAAT enhancer binding protein alpha; CML, carboxymethyl-lysine; DM, diabetes mellitus; DDIT3, DNA damage-inducible transcript 3 protein, alias CHOP10/GADD153; DM, diabetes mellitus; ENPL, endoplasmin, alias GRP94; ER, endoplasmic reticulum; GLUT4, solute carrier family 2, facilitated glucose transporter member 4; IKKA/B, inhibitor of nuclear factor kappa-B kinase subunits alpha/beta; IR, insulin resistance; IRE1, inositol requiring enzyme-1; MGO, methylglyoxal; MEF2A, myocyte enhancer factor 2A; NFKB, nuclear factor NF-kappa-B; PRGC1A, peroxisome proliferator-activated receptor gamma coactivator 1-alpha, alias PGC1A; Slc2a4, solute carrier family 2 member 4 gene; T2D, type 2 diabetes mellitus; TLR, toll-like receptors; TRAF2, TNF receptor-associated factor 2; XBP1, X-box-binding protein 1. Names and symbols of proteins are in accordance with the UNIPROT database (https://www.uniprot.org/, accessed on 2 November 2021). Parts of the figure were drawn from Servier Medical Art (https://smart.servier.com/, accessed on 2 November 2021).

Text mining of the figure suggests these Homo sapiens genes: XBP1, ATF6, MEF2A, AGER, CEBPA, TRAF2, DDIT3
